# Noraramtide (USAN)
KEGG drug D12862

Properties
Formula: C210H300N48O65S3
Exact mass: 4630.0807
Mol weight: 4633.11
Type: Peptide Modified peptide
Sequence: XARXYHDGVL AXDCXGXXXX XGGDCAWHLG ELVWCT (Disulfide bridge: 25-35)

Efficacy
Antineoplastic

Targets
CD38

Pathways of the targets
Hematopoietic cell lineage (hsa04640)

Classification
Target-based classification of drugs > Enzymes > Hydrolases (EC3) > ADP-ribosyl cyclase > CD38

Comment
Treatment of Multiple myeloma

Cross-references
CAS: 2580150-96-3
PubChem: 497621275
